Automatic matches of the figure's words to Homo sapiens gene names (unchecked): SIRT3, BID, BAX, PARP10, MT-CO1, OGG1

Caption: Multidimensional regulatory network of SIRT3 in cellular homeostasis. (A) As a central redox regulator, SIRT3 orchestrates mitochondrial antioxidant defense through dual mechanisms. It regulates key antioxidant enzymes, including MnSOD2 and CAT, to counteract oxidative damage induced by ROS. Furthermore, SIRT3 modulates the activities of GPX and PRDX, thereby maintaining cellular redox homeostasis. (B) SIRT3 contributes to the regulation of epigenetic processes, particularly in DNA repair mechanisms via the NHEJ pathway. It interacts with critical DNA repair proteins, such as PARP1, Ku70/80, XRCC1, and DNA ligase 4, and facilitates the repair of mtDNA damage. (C) SIRT3 modulates apoptotic commitment through dynamic acetylation networks. SIRT3 regulates mitochondrial dynamics by deacetylating Bcl-2, thus preventing mitochondrial outer membrane permeabilization. Additionally, SIRT3 delays Cyt-C release kinetics the subsequent activation of caspases, thereby modulating apoptotic signaling pathways. (D) SIRT3 integrates metabolic flux through substrate channeling, exerting significant effects on the TCA cycle and promoting fatty acid oxidation. It regulates critical enzymes, such as AMPK, SOD2, and acetyl-CoA, and also modulates glucose metabolism by controlling the conversion of pyruvate to lactate. Moreover, SIRT3 supports the production of ketone bodies, which are essential for maintaining energy balance under conditions of metabolic stress
Paper: Roles of SIRT3 in aging and aging-related diseases. Yuzi You, et al. Int J Biol Sci. 2025;21(11). PMC12374834, F1
Pathway figure: Multidimensional regulatory network of SIRT3 in cellular homeostasis
